Organism: Bos taurus
Type: enzyme
General function: Involved in calcium ion binding

## Pathways
Protein glycosylation; Protein modification

## Associated metabolites
Sucrose; Manganese

Protein: UDP-N-acetyl-alpha-D-galactosamine:polypeptide N-acetylgalactosaminyltransferase-like 4 (gene GALNTL4, UniProt Q0IIK7, BMDBP01922)